YMR315W (SGD:S000004932)
GO-CAM causal activity model. Organism: Saccharomyces cerevisiae S288C.

Annotated activities:
- YMR315W acts in NADPH regeneration [genetic interaction: PMID 19712762]
- YMR315W has oxidoreductase activity, acting on NAD(P)H [direct assay: PMID 19712762]
Other statements:
- YMR315W (located in cytoplasm) [high throughput direct assay: PMID 14562095]
- YMR315W (located in nucleus) [high throughput direct assay: PMID 14562095]